Targeted Metabolomics Shows That the Level of Glutamine, Kynurenine, Acyl-Carnitines and Lysophosphatidylcholines Is Significantly Increased in the Aqueous Humor of Glaucoma Patients
Targeted Metabolomics Shows That the Level of Glutamine, Kynurenine, Acyl-Carnitines and Lysophosphatidylcholines Is Significantly Increased in the Aqueous Humor of Glaucoma Patients. Alejandro Lillo, et al. Front Med (Lausanne). 2022;9:935084. PMC9354463, F5

Metabolic pathway map summarizing the results obtained in glaucoma samples. In red the metabolites whose concentration is increased in the glaucoma samples (compared with values in samples from healthy controls), in light blue the metabolite whose concentration is reduced in glaucoma samples. Compounds within ellipses were not determined in this study; they are included as nodes in metabolism interconnections. Areas in color represent main metabolic pathways. Icon indicates compound/group of compounds that may be in mitochondria or are directly/indirectly related to mitochondria.
